Wnt/Beta-catenin signaling pathway
A Role for WNT/β-Catenin Signaling in the Neural Mechanisms of Behavior. Kimberly A. Maguschak, et al. J Neuroimmune Pharmacol. ;7(4):763-773. PMC3749067, F1

Schematic diagram of the Wnt/β-catenin signaling pathway

Automatic matches of the figure's words to Homo sapiens gene names (unchecked): GSK3B, APC, CTNNB1
